MNXR155050: Carnitine O-stearoyl transferase

Reaction: octadecanoyl-CoA (MNXM1104352) + (R)-carnitine (MNXM1105737) = O-octadecanoyl-(R)-carnitine (MNXM1104916) + CoA (MNXM727276)
Mass and charge balanced.
EC numbers: 2.3.1.21 (carnitine O-palmitoyltransferase)

The same reaction in each source database:
- BiGG C180CPT1 (Carnitine O-stearoyl transferase): Coenzyme A + Stearoylcarnitine = L-Carnitine + Stearoyl-CoA (n-C18:0CoA)
- BiGG C180CPT2 (Carnitine O-stearoyl transferase): L-Carnitine + Stearoyl-CoA (n-C18:0CoA) = Coenzyme A + Stearoylcarnitine
- BiGG CAT2180_m (Carnitine acyltransferase II (octadecanoyl-CoA forming)): L-Carnitine + Octadecanoyl-coa = Coenzyme A + Stearoylcarnitine
- BiGG CATC180_c (Carnitine acyltransferase (C18:0)): Coenzyme A + Stearoylcarnitine = L-Carnitine + Octadecanoyl-coa
- BiGG HMR_2819 (Carnitine O-Acetyltransferase): L-Carnitine + Stearoyl-CoA (n-C18:0CoA) = Coenzyme A + Stearoylcarnitine
- MetaCyc RXN-18372: stearoyl-CoA + L-carnitine <=> O-stearoyl-L-carnitine + coenzyme A
- Rhea 44840: (R)-carnitine + octadecanoyl-CoA = O-octadecanoyl-(R)-carnitine + CoA
- ModelSEED rxn47088: Carnitine + strcoa = CoA + O-octadecanoyl-L-carnitine
